Pathway figure: Redkal et al
Paper: A novel pathway for microbial metabolism of Levodopa. K.G. Jameson, et al. Nat Med. ;25(8):1195-1197. PMC7004239, F1

Caption: Redkal et al. identify a novel pathway for microbial metabolism of L-dopa. Left: Tyrosine decarboxylases (tyrDC) from E. faecalis convert L-dopa to dopamine, which can subsequently be metabolized to m-tyramine by dopamine dehydroxylases (Dadh) from E. lenta. Right: Inhibition of E. faecalis tyrDC by (S)-a-Fluoromethyltyrosine (AFMT) leads to increased bioavailability of L-dopa, which has the potential to be absorbed into the bloodstream and cross the blood brain barrier (BBB) into the brain to protect against motor symptoms of Parkinson’s disease.
